roquefortine D (cpd33273) in ModelSEED biochemistry

formula C22H25N5O2, charge 0, mass 391.472; SMILES C=CC(C)(C)C12CC3C(=O)NC(Cc4c[nH]cn4)C(=O)N3C1Nc1ccccc12; InChIKey IQVNREJWRXOHEO-UHFFFAOYSA-N

MetaCyc CPD-17380

Formed in:
- DMAPP + HTD => PPi + roquefortine D (rxn42622)
Consumed in:
- O2 + Reduced flavin + roquefortine D <=> 2 H2O + H+ + Flavin + roquefortine C (rxn43761)